9beta-stemod-13(17)-en-19-ol (cpd32826) in ModelSEED biochemistry

formula C20H32O, charge 0, mass 288.472; SMILES C=C1CC[C@@]23C[C@@H]1C[C@@H]2CC[C@H]1[C@@](C)(CO)CCC[C@@]13C; InChIKey MKQDLCAKPDXHKE-YDRVBMSGSA-N

Synonyms: syn-stemod-13(17)-en-19-ol; syn-stemoden-19-ol

MetaCyc CPD-16679

Formed in:
- O2 + Stemod-13(17)-ene + Reduced flavin <=> H2O + H+ + Flavin + 9beta-stemod-13(17)-en-19-ol (rxn47703)
Consumed in:
- O2 + Reduced flavin + 9beta-stemod-13(17)-en-19-ol <=> 2 H2O + H+ + Flavin + 9beta-stemod-13(17)-en-19-al (rxn46519)